3,3',4,5'-tetrahydroxystilbene
Bos taurus, Comparative Toxicogenomics Database, MeSH C041525

3,3',4,5'-tetrahydroxystilbene results in increased expression of mRNA:
- HMOX1 (PMID 16243536)

3,3',4,5'-tetrahydroxystilbene results in increased expression of protein:
- HMOX1 (PMID 16243536)

Interactions in context:
- Acetylcysteine inhibits the reaction [3,3',4,5'-tetrahydroxystilbene results in increased expression of HMOX1 protein] (PMID 16243536)
- Buthionine Sulfoximine promotes the reaction [3,3',4,5'-tetrahydroxystilbene results in increased expression of HMOX1 protein] (PMID 16243536)
- calphostin C inhibits the reaction [3,3',4,5'-tetrahydroxystilbene results in increased expression of HMOX1 protein] (PMID 16243536)
- Cycloheximide inhibits the reaction [3,3',4,5'-tetrahydroxystilbene results in increased expression of HMOX1 protein] (PMID 16243536)
- Dactinomycin inhibits the reaction [3,3',4,5'-tetrahydroxystilbene results in increased expression of HMOX1 protein] (PMID 16243536)
- erbstatin inhibits the reaction [3,3',4,5'-tetrahydroxystilbene results in increased expression of HMOX1 protein] (PMID 16243536)
- Genistein inhibits the reaction [3,3',4,5'-tetrahydroxystilbene results in increased expression of HMOX1 protein] (PMID 16243536)
- Glutathione inhibits the reaction [3,3',4,5'-tetrahydroxystilbene results in increased expression of HMOX1 protein] (PMID 16243536)
- herbimycin inhibits the reaction [3,3',4,5'-tetrahydroxystilbene results in increased expression of HMOX1 protein] (PMID 16243536)
- rottlerin inhibits the reaction [3,3',4,5'-tetrahydroxystilbene results in increased expression of HMOX1 protein] (PMID 16243536)
- Tetradecanoylphorbol Acetate inhibits the reaction [3,3',4,5'-tetrahydroxystilbene results in increased expression of HMOX1 protein] (PMID 16243536)
- 3,3',4,5'-tetrahydroxystilbene inhibits the reaction [TNF protein results in increased expression of ICAM1 protein] (PMID 16243536)
- zinc protoporphyrin inhibits the reaction [3,3',4,5'-tetrahydroxystilbene inhibits the reaction [TNF protein results in increased expression of ICAM1 protein]] (PMID 16243536)
